TRIM38 (tripartite motif containing 38)
Homo sapiens, UbiBrowser, known E3 ligase substrates

E3 family: RING

Substrates (3):
- TRIM38 (tripartite motif containing 38): PMID 21306652
- TRAF6 (TNF receptor associated factor 6): As an E3 ligase, TRIM38 bound to TRAF6 and promoted K48-linked polyubiquitination, which led to the proteasomal degradation of TRAF6; PMID 22323536
- AZI2 (5-azacytidine induced 2): AZI2_HUMAN: Ubiquitinated via 'Lys-48'-linked polyubiquitination by TRIM38; PMID 22539786
